Caption: Structure and biogenesis of exosomes and their hijacking by orthoflaviviruses. Exosomes’ biogenesis begins with the formation of early endosomes, which mature into MVBs that contain ILVs formed by ESCRT-dependent or independent pathways. Orthoflavivirus exploits this pathway by incorporating viral proteins, genomes, and immune modulators into exosomes. Viral replication complexes interact with the endosomal system, allowing virions or viral components to be secreted within exosomes. This hijacking facilitates viral dissemination, immune evasion, and persistence in the host
Paper: Lipids, Tetraspanins, and Exosomes: Cell Factors in Orthoflavivirus Replication and Propagation. Magda L. Benitez-Vega, et al. Viruses. 2025 Oct;17(10). PMC12568061, F5
Pathway figure: Structure and biogenesis of exosomes and their hijacking by orthoflaviviruses
